Oxidative stress response
Organism: Gadus morhua. WikiPathways WP5641.
This pathway was inferred from Homo sapiens pathway WP408(r21540)] with a 58% conversion rate.
Classified as: oxidative stress response pathway

Oxidative stress represents an imbalance between the production and manifestation of reactive oxygen species and a biological system's ability to readily detoxify the reactive intermediates or to repair the resulting damage. Disturbances in the normal redox state of tissues can cause toxic effects through the production of peroxides and free radicals that damage all components of the cell, including proteins, lipids, and DNA. Some reactive oxidative species can even act as messengers through a phenomenon called redox signaling. In humans and other vetebrates such as fish, oxidative stress is involved in many diseases. This pathway was inferred from  Danio rerio pathway WP1372. Proteins on this pathway were identified in Gadus morhua using data from FairdomHub repository: 10.15490/fairdomhub.1.study.753.2.

How the pathway is wired (the order is not curated; it follows the arrows of the diagram):
1. Reactive Oxygen Species leads to (mapk10, mapk14a (LOC115540712))
2. Repression of ROS- producing systems leads to (ENSGMOG00000003713 (cyba), ENSGMOG00000012640 (xdh), mao (maoa)) + LOC555669
3. (mapk10, mapk14a (LOC115540712)) leads to Activation
4. Activation leads to (fosab, JUNB) + (SP1, nfkb1, Nrf2)
5. (fosab, JUNB) leads to nfkb1 (dashed line)
6. Adaptive response leads to Activation
7. LOC555669 leads to CYP1A2
8. (SP1, nfkb1, Nrf2) leads to (hmox1 (hmox1b), gpx1b, gpx3, UGT1A6, ENSGMOG00000031399)
9. fosab leads to (hmox1 (hmox1b), gpx1b, gpx3, UGT1A6, ENSGMOG00000031399) (dashed line)

Also drawn, without a connecting line: (MGST1, SOD2, GSTT1b, si:dkey-117m1.6, gsr, sod1, GSTT1a); (MT1X, GCLC, TXNRD2 (txnrd2.2), cat, ENSGMOG00000004823 (txnrd3), txn2)

Members (30): MGST1, sp1, sod2, nfkb1, MT1X, LOC555669, mapk10, Nrf2, gclc, hmox1b, LOC115540712, cyba, txnrd2.2, fosab, cat, cyp1a, JUNB, gstt1b, si:dkey-117m1.6, gpx1b, xdh, txnrd3, gpx3, UGT1A6, maoa, gsr, txn2, ENSGMOG00000031399, sod1, gstt1a

Diagram labels: Stress-regulated MAP kinase; Inhibition of oxidases; TF inhibition; Immediate-early gene induction; TF activation; Repression; Induction of antioxidant genes
Notes on components:
- ENSGMOG00000003713 (cyba): Probe set ID: u18729
Literature for components:
- GCLC: PMID 32891021
- mapk14a (LOC115540712): PMID 32891021
- cat: PMID 32891021
- CYP1A2: PMID 32891021
- ENSGMOG00000004823 (txnrd3): PMID 32891021
- mao (maoa): PMID 32891021
- gsr: PMID 32891021
- txn2: PMID 32891021
- sod1: PMID 32891021
- gpx1b: PMID 32891021, 28183064
References:
- Dale K et al. (2020) Proteomics and lipidomics analyses reveal modulation of lipid metabolism by perfluoroalkyl substances in liver of Atlantic cod (Gadus morhua). Aquat Toxicol. PMID 32891021
- Yadetie F et al. (2017) Quantitative proteomics analysis reveals perturbation of lipid metabolic pathways in the liver of Atlantic cod (Gadus morhua) treated with PCB 153. Aquat Toxicol. PMID 28183064